2,2',4,4',5-Pentabromodiphenyl ether
KEGG compound C18203
Also called: PBDE 99; BDE 99

## Properties
* Formula: C12H5Br5O
* Exact mass: 559.6257
* Mol weight: 564.69

## Classification
* Endocrine disrupting compounds > Flame retardants > PBDEs

## Cross-references
* CAS: 60348-60-9
* PubChem: 96024418
* ChEBI: 81582
* J-GLOBAL: J767.355H
